# CAPN2
Organism: Homo sapiens
Identifier: P17655
Protein name: Calpain-2 catalytic subunit

Regulation collected from pathway and interaction resources:
1. CAPNS1 (Calpain small subunit 1) activates CAPN2 [BioGRID, HINT, HPRD, IntAct, Lit-BM-17, SPIKE, Wang; PMID 11517928, 10639123, 18519038, 28319173, 33961781, 10666632, 11673052, 16597616, 17145710]
2. CAST (Calpastatin) inhibits CAPN2 [HINT, SIGNOR; PMID 18519038, 28319173, 33961781, 25969760]
3. MAPK3 (Mitogen-activated protein kinase 3) activates CAPN2 [NCI-PID, PhosphoSite, SIGNOR, Wang, iPTMnet, phosphoELM; PMID 14993287, 26248159, 10644690, 11319218]
4. MAPK1 (Mitogen-activated protein kinase 1) activates CAPN2 [Adhesome, InnateDB, NCI-PID, PhosphoSite, SIGNOR, Wang, iPTMnet, phosphoELM; PMID 14993287, 10644690, 11319218]
5. GRK2 (G protein-coupled receptor kinase 2) acts on CAPN2 [HPRD, PhosphoPoint; PMID 12130691]
6. PRKACA (cAMP-dependent protein kinase catalytic subunit alpha) inhibits (majority of sources) or activates CAPN2 [PhosphoSite, SIGNOR, Wang, iPTMnet, phosphoELM; PMID 11909964]
7. SRC (Proto-oncogene tyrosine-protein kinase Src) activates CAPN2 [SIGNOR; PMID 35697802]
8. Signalling regulators without a cited paper, each inhibits CAPN2: PRKACB [Cui2007, Wang]
9. Signalling regulators without a cited paper, each activates CAPN2: PRKCA, PRKCD, PRKCE, PRKCQ, PRKD1 [Wang]
10. Signalling regulators without a cited paper, each acts on CAPN2: PRKX, PRKY [PhosphoSite, phosphoELM]
11. AR (Androgen receptor) regulates transcription of CAPN2 [HTRIdb, JASPAR, ReMap, DoRothEA confidence C; PMID 20610535]
12. CTNNB1 (Catenin beta-1) induces transcription of CAPN2 [TFactS; PMID 12907606]
13. ESR1 (Estrogen receptor) induces transcription of CAPN2 [DoRothEA-A, HTRI, HTRIdb, PAZAR, DoRothEA confidence A; PMID 19376833]
14. ESR2 (Estrogen receptor beta) induces transcription of CAPN2 [HTRI, HTRIdb, ReMap, DoRothEA confidence B; PMID 19376833]
15. TCF7L2 (Transcription factor 7-like 2) induces transcription of CAPN2 [ReMap, TFactS, DoRothEA confidence D; PMID 12907606]
16. TP53 (Cellular tumor antigen p53) regulates transcription of CAPN2 [PAZAR, ReMap, DoRothEA confidence B; PMID 21394211]
17. hsa-miR-147a targets the mRNA of CAPN2 [miRTarBase; PMID 33731671]
18. Phosphorylation at Ser50 by MAPK3 [KEA, NCI-PID, PhosphoSite, SIGNOR, phosphoELM; PMID 14993287, 10644690, 11319218]; MAPK1 [KEA, NCI-PID, PhosphoSite, SIGNOR, phosphoELM; PMID 14993287, 10644690, 11319218]
19. Phosphorylation at Ser369 by PRKACA [PhosphoSite, phosphoELM]; PRKX [PhosphoSite, phosphoELM]; PRKY [PhosphoSite, phosphoELM]
20. Phosphorylation at Thr370 by PRKACA [PhosphoSite, SIGNOR, phosphoELM; PMID 11909964]; PRKX [PhosphoSite, phosphoELM]; PRKY [PhosphoSite, phosphoELM]
21. Phosphorylation at Tyr625 by SRC [SIGNOR; PMID 35697802]
22. Binding partners, no direction known: ATXN3 [BioGRID, HINT; PMID 27731380, 28334907]; NMT1 [HPRD, SPIKE; PMID 16530191]

Intercellular roles and location: extracellular, intracellular, plasma membrane, receptor